Amino-acid degradation in Shigella dysenteriae serotype 1 (strain Sd197)

Class: Amino-acid degradation

Member: Gamma-aminobutyraldehyde dehydrogenase, gene patD (SDY_1730), UniProt Q32FQ5, EC 1.2.1.19, 1.2.1.-
  4-aminobutanal + NAD(+) + H2O => 4-aminobutanoate + NADH + 2 H(+) [RHEA:19105]
  5-aminopentanal + NAD(+) + H2O => 5-aminopentanoate + NADH + 2 H(+) [RHEA:61632]
  Function: Catalyzes the oxidation 4-aminobutanal (gamma-aminobutyraldehyde) to 4-aminobutanoate (gamma-aminobutyrate or GABA). This is the second step in one of two pathways for putrescine degradation, where putrescine is converted into 4-aminobutanoate via 4-aminobutanal. Also functions as a 5-aminopentanal dehydrogenase in a a L-lysine degradation pathway to succinate that proceeds via cadaverine, glutarate and L-2-hydroxyglutarate.
  Evidence for the pathway: by sequence model
